Organism: Homo sapiens
Source: miRTarBase
Content: experimentally tested microRNA to target interactions; genes are those of the organism named

Repressed targets with strong evidence (8):
- CAMK2G (calcium/calmodulin dependent protein kinase II gamma): Luciferase reporter assay; PMID 19196972
- EGFR (epidermal growth factor receptor): Luciferase reporter assay, Microarray, Western blot, qRT-PCR (site UGGAUUCAUCAGCAUUUGGACCAAUA, UGGAUUCAUCAGCAUUUGCCCCGGCAA); Luciferase reporter assay, Microarray, Western blot, qRT-PCR; PMID 23690991, 34113391
- GPC3 (glypican 3): Immunohistochemistry, Luciferase reporter assay, qRT-PCR, Western blot (site UGUGUUAUGUUUUCGAAAAUCA, UGUGUUAUGUUUUCAUCGAUCA); PMID 22449976
- MTO1 (mitochondrial tRNA translation optimization 1): Immunofluorescence, qRT-PCR, Western blotting (site CAAGCATATACCGGACAATCC); PMID 34113391
- P2RX5 (purinergic receptor P2X 5): Luciferase reporter assay, qRT-PCR, Western blot; PMID 27983934
- SALL4 (spalt like transcription factor 4): Luciferase reporter assay, qRT-PCR, Western blot (site CCUCAGGCAAGUGCUACAAUCAC, CCUCAGGCAAGUGCUACACGAAC); PMID 26238082
- SHC1 (SHC adaptor protein 1): Luciferase reporter assay, Western blotting, qRT-PCR (site UCUUAACGCAAACCUGUUAGU); PMID 31428222
- TBXT (T-box transcription factor T): Luciferase reporter assay; PMID 28105164

Weak evidence from CLASH, PMID 23622248 (1):
PSMD6

Weak evidence from HITS-CLIP, PMID 23313552 (2):
MBNL1, FLOT2

Weak evidence from HITS-CLIP, PMID 23824327 (4):
- CHRM3 (cholinergic receptor muscarinic 3)
- LIPC (lipase C, hepatic type)
- RAB30 (RAB30, member RAS oncogene family)
- SATB2 (SATB homeobox 2)

Weak evidence from HITS-CLIP, PMID 27418678 (1):
ZNF268

Weak evidence from PAR-CLIP, HITS-CLIP, PMID 21572407 (1):
OIP5

Weak evidence from PAR-CLIP, PMID 20371350 (2):
- QRFPR (pyroglutamylated RFamide peptide receptor)
- NCMAP (non-compact myelin associated protein)

Weak evidence from PAR-CLIP, PMID 21572407 (7):
- C8orf33 (chromosome 8 open reading frame 33)
- ZNF460 (zinc finger protein 460)
- PUM1 (pumilio RNA binding family member 1)
- ROBO1 (roundabout guidance receptor 1)
- PCMT1 (protein-L-isoaspartate (D-aspartate) O-methyltransferase)
- FOXC1 (forkhead box C1)
- TOR1AIP1 (torsin 1A interacting protein 1)

Weak evidence from PAR-CLIP, PMID 22012620 (2):
GPR176, BMS1

Weak evidence from PAR-CLIP, PMID 22100165 (2):
- RPP14 (ribonuclease P/MRP subunit p14)
- SSH2 (slingshot protein phosphatase 2)

Weak evidence from PAR-CLIP, PMID 23446348 (5):
- CEP19 (centrosomal protein 19)
- GXYLT1 (glucoside xylosyltransferase 1)
- HMGA2 (high mobility group AT-hook 2)
- SHMT1 (serine hydroxymethyltransferase 1)
- ZBTB18 (zinc finger and BTB domain containing 18)

Weak evidence from PAR-CLIP, PMID 23592263 (8):
- CHD7 (chromodomain helicase DNA binding protein 7)
- CLIP2 (CAP-Gly domain containing linker protein 2)
- MDM4 (MDM4 regulator of p53)
- PEDS1 (plasmanylethanolamine desaturase 1)
- PEDS1-UBE2V1 (PEDS1-UBE2V1 readthrough)
- RASSF8 (Ras association domain family member 8)
- STARD7 (StAR related lipid transfer domain containing 7)
- UBE2V1 (ubiquitin conjugating enzyme E2 V1)

Weak evidence from PAR-CLIP, PMID 24398324 (2):
MOB4, HSPE1-MOB4

Weak evidence from PAR-CLIP, PMID 27292025 (1):
- RDH10 (retinol dehydrogenase 10)

Weak evidence from qRT-PCR, PMID 24974767 (2):
TRIB3 MT1F

microRNA: hsa-miR-219a-5p
